thiamine diphosphate + ADP = thiamine triphosphate + AMP
Rhea reaction RHEA:69180

Participants:
- thiamine diphosphate [thiamine(1+) diphosphate(3−)]: CHEBI:58937; formula C12H16N4O7P2S, charge -2; SMILES Cc1ncc(C[n+]2csc(CCOP(=O)([O-])OP(=O)([O-])[O-])c2C)c(N)n1
- ADP [ADP(3−)]: CHEBI:456216; formula C10H12N5O10P2, charge -3; SMILES Nc1ncnc2c1ncn2[C@@H]1O[C@H](COP(=O)([O-])OP(=O)([O-])[O-])[C@@H](O)[C@H]1O
- thiamine triphosphate [thiamine(1+) triphosphate(4−)]: CHEBI:58938; formula C12H16N4O10P3S, charge -3; SMILES Cc1ncc(C[n+]2csc(CCOP(=O)([O-])OP(=O)([O-])OP(=O)([O-])[O-])c2C)c(N)n1
- AMP [adenosine 5'-monophosphate(2−)]: CHEBI:456215; formula C10H12N5O7P, charge -2; SMILES Nc1ncnc2c1ncn2[C@@H]1O[C@H](COP(=O)([O-])[O-])[C@@H](O)[C@H]1O
Reaction SMILES (left to right): CC1=NC(N)=C(C[N+]2=CSC(CCOP(=O)([O-])OP(=O)([O-])[O-])=C2C)C=N1.NC1=NC=NC2=C1N=CN2[C@@H]1O[C@H](COP(=O)([O-])OP(=O)([O-])[O-])[C@@H](O)[C@H]1O>>CC1=NC(N)=C(C[N+]2=CSC(CCOP(=O)([O-])OP(=O)([O-])OP(=O)([O-])[O-])=C2C)C=N1.NC1=NC=NC2=C1N=CN2[C@@H]1O[C@H](COP(=O)([O-])[O-])[C@@H](O)[C@H]1O
Status: approved, chemically balanced.

Enzymes curated in Swiss-Prot (9 proteins, 9 organisms):
- Gallus gallus (Chicken): AK1, Adenylate kinase isoenzyme 1 (P05081; experimental; PMID:1958702, PMID:2229026, PMID:8431472)
- Sus scrofa (Pig): AK1, Adenylate kinase isoenzyme 1 (P00571; experimental; PMID:2551297, PMID:2551298)
- Bos taurus (Bovine): AK1, Adenylate kinase isoenzyme 1 (P00570; by similarity)
- Cyprinus carpio (Common carp): ak1, Adenylate kinase isoenzyme 1 (P12115; by similarity)
- Homo sapiens (Human): AK1, Adenylate kinase isoenzyme 1 (P00568; by similarity)
- Mesocricetus auratus (Golden hamster): Ak1, Adenylate kinase isoenzyme 1 (P86195; by similarity)
- Mus musculus (Mouse): Ak1, Adenylate kinase isoenzyme 1 (Q9R0Y5; by similarity)
- Oryctolagus cuniculus (Rabbit): AK1, Adenylate kinase isoenzyme 1 (P00569; by similarity)
- Rattus norvegicus (Rat): Ak1, Adenylate kinase isoenzyme 1 (P39069; by similarity)

Literature: PMID:2551298, PMID:24590690
